MNXR130109: L-xylulose reductase

Reaction: isatin (MNXM11905) + H(+) (MNXM1) + NADPH (MNXM738702) = 2,3-dihydroxyindole (MNXM1367395) + NADP(+) (MNXM5)
Mass and charge balanced.
Compounds:
- isatin (MNXM11905; chebi:27539), C8H5NO2, charge 0, SMILES O=C1NC2=CC=CC=C2C1=O
- H(+) (MNXM1; mnx:PROTON), H, charge 1, SMILES [H+]
- NADPH (MNXM738702; chebi:57783), C21H26N7O17P3, charge -4, SMILES NC(=O)C1=CN([C@@H]2O[C@H](COP(=O)([O-])OP(=O)([O-])OC[C@H]3O[C@@H](N4C=NC5=C4N=CN=C5N)[C@H](OP(=O)([O-])[O-])[C@@H]3O)[C@@H](O)[C@H]2O)C=CC1
- 2,3-dihydroxyindole (MNXM1367395; chebi:17828), C8H7NO2, charge 0, SMILES OC1=C(O)C2=C(C=CC=C2)N1
- NADP(+) (MNXM5; chebi:58349), C21H25N7O17P3, charge -3, SMILES NC(=O)C1=CC=C[N+]([C@@H]2O[C@H](COP(=O)([O-])OP(=O)([O-])OC[C@H]3O[C@@H](N4C=NC5=C4N=CN=C5N)[C@H](OP(=O)([O-])[O-])[C@@H]3O)[C@@H](O)[C@H]2O)=C1
EC numbers: 1; 1.1.1; 1.1.1.10 (L-xylulose reductase); 1.1.1.149 (20alpha-hydroxysteroid dehydrogenase); 1.1.1.184 (carbonyl reductase (NADPH)); 1.1.1.2 (alcohol dehydrogenase (NADP(+))); 1.1.1.62 (17beta-estradiol 17-dehydrogenase); 1.1.1.n11 (succinic semialdehyde reductase)

The same reaction in each source database:
- SABIO-RK 10863: H+ + NADPH + Isatin = NADP+ + 2,3-Dihydroxyindole
